cyth3a (ZFIN:ZDB-GENE-120612-1)
GO-CAM causal activity model. Organism: Danio rerio.

Annotated activities:
- cyth3a acts causally upstream of or within epiboly involved in gastrulation with mouth forming second [PMID 28736167]